# CYP17A1 deficiency in steroid hormone biosynthesis
KEGG network element N00762, Homo sapiens
Type: Variant

Definition:
Progesterone -- CYP17A1* // CYP21A2 >> CYP11B1/2 -> Cortisol -- HSD11B2 -> Cortisone

Steps:
Step 1: The mutant CYP17A1* fails to act on Progesterone, so the route does not go on to CYP21A2.
Step 2: Downstream of the block: CYP21A2 acts upstream of (enzyme to enzyme) CYP11B1/2 (CYP11B1, CYP11B2).
Step 3: Downstream of the block: CYP11B1/2 leads to Cortisol.
Step 4: Downstream of the block: Cortisol is converted or moved to Cortisone by HSD11B2.

Variants:
1586v1 (CYP17A1*)  CYP17A1 deficiency

Metabolites:
Progesterone (C00410)
Cortisol (C00735)
Cortisone (C00762)

Genes:
CYP17A1; cytochrome P450 family 17 subfamily A member 1 (GeneID 1586)
CYP21A2; cytochrome P450 family 21 subfamily A member 2 (GeneID 1589)
CYP11B1; cytochrome P450 family 11 subfamily B member 1 (GeneID 1584)
CYP11B2; cytochrome P450 family 11 subfamily B member 2 (GeneID 1585)
HSD11B2; hydroxysteroid 11-beta dehydrogenase 2 (GeneID 3291)

Network maps:
Steroid hormone biosynthesis (nt06019)

Diseases:
Congenital adrenal hyperplasia (H00216)

References:
Geller DH et al. The genetic and functional basis of isolated 17,20-lyase deficiency. Nat Genet 17:201-5 (1997) PMID:9326943
